# Stomatin/Erlin/Podicin Superfamily (Transporter Classification Database)

This super-family includes two families in TCDB, 8.A.21 and 8.A.195 as well as one member each from families 1.A.6 (member 1.A.6.2.2, where the erlin protein domain is within a subunit of the system), and 1.P.1 (member 1.P.1.1.1, where the erlin proteins are subunits of the system).
8.A.21 - The Stomatin/Podocin/Band 7/Nephrosis.2/SPFH (Stomatin) Family
8.A.195 - The Erlin1/2 Complex (Erlin) Family